Organism: Homo sapiens
Source: Phospho.ELM

Substrates and sites (2):
- CFL2 (cofilin 2): S3 MASGVTVNDEVIK; PMID 9655398
- CFL1 (cofilin 1): S3 MASGVAVSDGVIK; PMID 9655398, 11340065

Kinase or kinase group: LIMK1 (LIM domain kinase 1)
